Drug: Cefacetrile (INN)
KEGG drug D07629
Also called: Cephacetrile; Vetrimast [veterinary] (TN)

[Properties]
* Formula: C13H13N3O6S
* Exact mass: 339.0525
* Mol weight: 339.33

[Efficacy]
* Antibacterial, Cell wall biosynthesis inhibitor

[Targets]
* penicillin binding protein

[Pathways of the targets]
* Peptidoglycan biosynthesis (ko00550)

[Interactions]
* Drug interaction

[Class]
* Antibacterial
* DG01710  beta-Lactam antibiotic
* DG01714  Cephalosporin skeleton group
* DG01488  Cephem
* DG01774  First-generation cephalosporin

[Classification]
* Anatomical Therapeutic Chemical (ATC) classification > J ANTIINFECTIVES FOR SYSTEMIC USE > J01 ANTIBACTERIALS FOR SYSTEMIC USE > J01D OTHER BETA-LACTAM ANTIBACTERIALS > J01DB First-generation cephalosporins > J01DB10 Cefacetrile
* Drug groups > Antibacterial > DG01710  beta-Lactam antibiotic > DG01714  Cephalosporin skeleton group > DG01488  Cephem > DG00554  Cefacetrile
* Drug groups > Antibacterial > DG01774  First-generation cephalosporin > DG00554  Cefacetrile
* Antimicrobials > Antibacterials > Cell wall biosynthesis inhibitor, beta-lactam > First-generation cephalosporin

[Comment]
* ATC code: J01DB10
* Chemical structure group: DG00554

[Cross-references]
* CAS: 10206-21-0
* PubChem: 51091937
* LigandBox: D07629
* NIKKAJI: J9.817E
